Pathway figure: A, On the left, the Neurotrophin signaling pathway (modified from KEGG hsa04722), showing genes targeted by miRNAs (n = 15) involved in its modulation
Paper: Neuroprotective effects of human amniotic fluid stem cells‐derived secretome in an ischemia/reperfusion model. Vanessa Castelli, et al. Stem Cells Transl Med. 2021 Feb;10(2):251-266. PMC7848376, F6
Text mining of the figure suggests these Homo sapiens genes: BAX, RIPK2, BAD

Caption: A, On the left, the Neurotrophin signaling pathway (modified from KEGG hsa04722), showing genes targeted by miRNAs (n = 15) involved in its modulation. Orange boxes, genes targeted by more than 1 miRNA; yellow boxes, genes targeted by 1 miRNA and in green, not targeted genes. The complete list of target genes is reported in . On the right, the graph showing interactions between miRNAs and related target genes involved in neuronal death. B, On the left, the PI3K‐Akt signaling pathway (modified from KEGG hsa04151), showing genes targeted by miRNAs (n = 16) involved in its modulation. Orange boxes, genes targeted by more than 1 miRNA; yellow boxes, genes targeted by 1 miRNA and in green, not targeted genes. The complete list of target genes is reported in . On the right, the graph showing interactions between miRNAs and related target genes with anti‐survival and anti‐proliferative functions
